Protein ubiquitination in Ateles geoffroyi (Black-handed spider monkey) (Geoffroy's spider monkey)

Class: Protein modification

Member: Tripartite motif-containing protein 5, gene TRIM5, UniProt Q5D7I1, EC 2.3.2.27
  S-ubiquitinyl-[E2 ubiquitin-conjugating enzyme]-L-cysteine + [acceptor protein]-L-lysine = [E2 ubiquitin-conjugating enzyme]-L-cysteine + N(6)-ubiquitinyl-[acceptor protein]-L-lysine.
  Location: Cytoplasm. Nucleus
